Curated chemical-gene interactions, Comparative Toxicogenomics Database
Organism: Aquarana catesbeiana

The compound metabolite results in increased expression of mRNA:
- THRA (PMID 15590988)

The compound binds to protein modified form:
- THRB (PMID 12649043)

The compound binds to protein:
- TTR (PMID 12649043)

Interactions in context:
- [bisphenol A co-treated with the compound] inhibits the reaction [CRH protein results in increased secretion of TSHB protein] (PMID 17959175)
- Cycloheximide inhibits the reaction [the compound inhibits the reaction [CRH protein results in increased secretion of TSHB protein]] (PMID 17959175)
- Dactinomycin inhibits the reaction [the compound inhibits the reaction [CRH protein results in increased secretion of TSHB protein]] (PMID 17959175)
- the compound inhibits the reaction [CRH protein results in increased secretion of TSHB protein] (PMID 17959175)
- bisphenol A inhibits the reaction [the compound metabolite results in increased expression of THRA mRNA] (PMID 15590988)
- Dibutyl Phthalate promotes the reaction [the compound metabolite results in increased expression of THRA mRNA] (PMID 15590988)
- Dicofol inhibits the reaction [the compound metabolite results in increased expression of THRA mRNA] (PMID 15590988)
- Diethylstilbestrol inhibits the reaction [the compound metabolite binds to THRA protein] (PMID 15590988)
- Ethinyl Estradiol inhibits the reaction [the compound metabolite results in increased expression of THRA mRNA] (PMID 15590988)
- ioxynil inhibits the reaction [the compound metabolite results in increased expression of THRA mRNA] (PMID 15590988)
- monodansylcadaverine inhibits the reaction [the compound metabolite results in increased expression of THRA mRNA] (PMID 15590988)
- Phloretin inhibits the reaction [the compound metabolite binds to THRA protein] (PMID 15590988)
- Phloretin inhibits the reaction [the compound metabolite results in increased expression of THRA mRNA] (PMID 15590988)
- Sulfobromophthalein inhibits the reaction [the compound metabolite binds to THRA protein] (PMID 15590988)
- Sulfobromophthalein inhibits the reaction [the compound metabolite results in increased expression of THRA mRNA] (PMID 15590988)
- 4-nonylphenol analog inhibits the reaction [the compound binds to TTR protein] (PMID 12649043)
- 4-nonylphenol inhibits the reaction [the compound binds to TTR protein] (PMID 12649043)
- bisphenol A analog inhibits the reaction [the compound binds to TTR protein] (PMID 12649043)
- bisphenol A inhibits the reaction [the compound binds to TTR protein] (PMID 12649043)
- Dicofol inhibits the reaction [the compound metabolite binds to TTR protein] (PMID 12581883)
- Dicofol promotes the reaction [the compound metabolite binds to TTR protein] (PMID 12581883)
- Diethylstilbestrol inhibits the reaction [the compound metabolite binds to TTR protein] (PMID 12581883)
- ioxynil inhibits the reaction [the compound metabolite binds to TTR protein] (PMID 12581883)
- Pentachlorophenol inhibits the reaction [the compound metabolite binds to TTR protein] (PMID 12581883)
- Phenols inhibits the reaction [the compound binds to TTR protein] (PMID 12649043)
- Water Pollutants, Chemical inhibits the reaction [the compound binds to TTR protein] (PMID 12649043)

Compound: Triiodothyronine (MeSH D014284)
